A mathematical model

Compartments: compartment (size 1)

Species
- CO2: symbol species_1; initial 0.1
- GAP: symbol species_2; initial 0.1
- NADPH: symbol species_3; initial 0.1
- NADP: symbol species_4; initial 0.1
- ADP: symbol species_5; initial 0.1
- ATP: symbol species_6; initial 0.1
- P: symbol species_7; initial 0.1
- GP: symbol species_8; initial 0.1
- F16BP: symbol species_9; initial 0.1
- F6P: symbol species_10; initial 0.1
- G6P: symbol species_11; initial 0.1
- G1P: symbol species_12; initial 0.1
- PPi: symbol species_13; initial 0.1
- ADPG: symbol species_14; initial 0.1
- 20LG: symbol species_15; initial 0.1
- maltotriose: symbol species_16; initial 0.1
- 40LG: symbol species_17; initial 0.1
- 40BG: symbol species_18; initial 0.1
- 60BG: symbol species_19; initial 0.1
- 60LG: symbol species_20; initial 0.1
- 80LG: symbol species_21; initial 0.1
- 80BG: symbol species_22; initial 0.1
- 100LG: symbol species_23; initial 0.1
- 100BG: symbol species_24; initial 0.1
- 120BG: symbol species_25; initial 0.1
- 100LG_s: symbol species_26; initial 0.1
- 100LG_g: symbol species_27; initial 0.1
- 100BG_s: symbol species_28; initial 0.1
- 100BG_g: symbol species_29; initial 0.1
- 120BG_s: symbol species_30; initial 0.1
- 120BG_g: symbol species_31; initial 0.1
- 100LG-s: symbol species_32; initial 0.1
- 100LG_s_P: symbol species_33; initial 0.1
- 100BG_s_P: symbol species_34; initial 0.1
- 120BG_s_P: symbol species_35; initial 0.1
- maltose: symbol species_37; initial 0.1
- glu: symbol species_39; initial 0.1
- 20ADPG: symbol species_40; initial 0.1

Reactions
1. CO2: (nothing) => CO2
   rate = compartment_1 * function_3(v)
   with v = 0.1
2. GAPex: GAP => (nothing)
   rate = compartment_1 * function_4(v)
   with v = -0.1
3. NADPHex: NADPH => (nothing)
   rate = compartment_1 * function_4(v)
   with v = -0.1
4. NADP: NADP => (nothing)
   rate = compartment_1 * function_4(v)
   with v = -0.1
5. GAPphoto: 3 CO2 + 6 NADPH + 9 ATP => GAP + 6 NADP + 9 ADP + 8 P
   rate = compartment_1 * k1 * species_1^3 * species_3^6 * species_6^9
   with k1 = 0.1
6. GAPiso: GAP <=> GP
   rate = compartment_1 * (k1 * species_2 - k2 * species_8)
   with k1 = 0.1, k2 = 0.1
   EC 5.3.1.1
7. F16BP: GAP + GP => F16BP
   rate = compartment_1 * k1 * species_2 * species_8
   with k1 = 0.1
   EC 4.1.2.13
8. F6P: F16BP => P + F6P
   rate = compartment_1 * k1 * species_9
   with k1 = 0.1
   EC 3.1.3.11
9. G6P: F6P => G6P
   rate = compartment_1 * k1 * species_10
   with k1 = 0.1
   EC 5.3.1.9
10. G1P: G6P => G1P
   rate = compartment_1 * k1 * species_11
   with k1 = 0.1
   EC 5.4.2.2
11. ATPex: ATP => (nothing)
   rate = compartment_1 * function_4(v)
   with v = -0.1
12. ADPout: ADP => (nothing)
   rate = compartment_1 * k1 * species_5
   with k1 = 0.1
13. Pex: P => (nothing)
   rate = compartment_1 * function_4(v)
   with v = -0.1
14. PPitoP: PPi => 2 P
   rate = compartment_1 * k1 * species_13
   with k1 = 0.1
15. ADPG: ATP + G1P => ADPG + PPi
   rate = compartment_1 * k1 * species_6 * species_12
   with k1 = 0.1
   EC 2.7.7.27
16. 20LG: maltotriose + 17 ADPG => 20LG + 17 ADP
   rate = compartment_1 * k1 * species_16 * species_14^17
   with k1 = 0.1
   EC 2.4.1.242
17. 40LG: 20LG + 20 ADPG => 40LG + 20 ADP
   rate = compartment_1 * k1 * species_15 * species_14^20
   with k1 = 0.1
   EC 2.4.1.21
18. 40BGfrom40LG: 40LG => 40BG
   rate = compartment_1 * k1 * species_17
   with k1 = 0.1
   EC 2.4.1.18
19. 60BGfrom40BG: 40BG + 20 ADPG => 60BG + 20 ADP
   rate = compartment_1 * k1 * species_18 * species_14^20
   with k1 = 0.1
   EC 2.4.1.21
20. 60LGfrom40LG: 40LG + 20 ADPG => 60LG + 20 ADP
   rate = compartment_1 * k1 * species_17 * species_14^20
   with k1 = 0.1
   EC 2.4.1.242
21. 80LGfrom60LG: 60LG + 20 ADPG => 80LG + 20 ADP
   rate = compartment_1 * k1 * species_20 * species_14^20
   with k1 = 0.1
   EC 2.4.1.242
22. 80BGfrom60BG: 60BG + 20 ADPG => 80BG + 20 ADP
   rate = compartment_1 * k1 * species_19 * species_14^20
   with k1 = 0.1
   EC 2.4.1.21
23. 60BGfrom60LG: 60LG => 60BG
   rate = compartment_1 * k1 * species_20
   with k1 = 0.1
   EC 2.4.1.18
24. 80BGfrom80LG: 80LG => 80BG
   rate = compartment_1 * k1 * species_21
   with k1 = 0.1
   EC 2.4.1.18
25. 100LGfrom80LG: 80LG + 20 ADPG => 100LG + 20 ADP
   rate = compartment_1 * k1 * species_21 * species_14^20
   with k1 = 0.1
   EC 2.4.1.242
26. 100BGfrom80BG: 80BG + 20 ADPG => 100BG + 20 ADP
   rate = compartment_1 * k1 * species_22 * species_14^20
   with k1 = 0.1
   EC 2.4.1.21
27. 100BGfrom100LG: 100LG => 100BG
   rate = compartment_1 * k1 * species_23
   with k1 = 0.1
   EC 2.4.1.18
28. 120BGfrom100BG: 100BG + 20 ADPG => 120BG + 20 ADP
   rate = compartment_1 * k1 * species_24 * species_14^20
   with k1 = 0.1
   EC 2.4.1.21
29. 100LG_s: 100LG => 100LG_s
   rate = compartment_1 * k1 * species_23
   with k1 = 0.1
30. 100LG_g: 100LG_s <=> 100LG_g
   rate = compartment_1 * (k1 * species_26 - k2 * species_27)
   with k1 = 0.1, k2 = 0.1
31. 100BG_s: 100BG => 100BG_s
   rate = compartment_1 * k1 * species_24
   with k1 = 0.1
32. 100BG_g: 100BG_s <=> 100BG_g
   rate = compartment_1 * (k1 * species_28 - k2 * species_29)
   with k1 = 0.1, k2 = 0.1
33. 120BG_s: 120BG => 120BG_s
   rate = compartment_1 * k1 * species_25
   with k1 = 0.1
34. 120BG_g: 120BG_s <=> 120BG_g
   rate = compartment_1 * (k1 * species_30 - k2 * species_31)
   with k1 = 0.1, k2 = 0.1
35. starch_ex: 100LG_g + 4 100BG_g + 2 120BG_g => (nothing)
   rate = compartment_1 * function_4(v)
   with v = -0.1
36. 100LG_s_P: 100LG-s + P => 100LG_s_P
   rate = compartment_1 * k1 * species_32 * species_7
   with k1 = 0.1
   EC 27.9.4
37. 100BG_s_P: 100BG_s + P => 100BG_s_P
   rate = compartment_1 * k1 * species_28 * species_7
   with k1 = 0.1
   EC 2.7.9.4
38. 120BG_s_P: 120BG_s + P => 120BG_s_P
   rate = compartment_1 * k1 * species_30 * species_7
   with k1 = 0.1
   EC 2.7.9.4
39. 100LG_s_Pto40LG60LG: 100LG_s_P => P + 40LG + 60LG
   rate = compartment_1 * k1 * species_33
   with k1 = 0.1
   EC 3.2.1.1
40. 100LG_s_Pto80LG20LG: 100LG_s_P => P + 20LG + 80LG
   rate = compartment_1 * k1 * species_33
   with k1 = 0.1
   EC 3.2.1.1
41. 100LG_s_Pto20LG: 100LG_s_P => 5 20LG + P
   rate = compartment_1 * k1 * species_33
   with k1 = 0.1
   EC 3.2.1.1
42. 100BG_s_Pto20LG: 100BG_s_P => 5 20LG + P
   rate = compartment_1 * k1 * species_34
   with k1 = 0.1
   EC 3.2.1.68
43. 100BG_s_Pto80BG20LG: 100BG_s_P => 80BG + 20LG + P
   rate = compartment_1 * k1 * species_34
   with k1 = 0.1
   EC 3.2.1.142
44. 100BG_s_Pto40BG60BG: 100BG_s_P => 40BG + 60BG + P
   rate = compartment_1 * k1 * species_34
   with k1 = 0.1
   EC 3.2.1.68
45. 120BG_s_Pto60BG: 120BG_s_P => 2 60BG + P
   rate = compartment_1 * k1 * species_35
   with k1 = 0.1
   EC 3.2.1.68
46. 120BG_s_Pto20LG100BG_s_P: 120BG_s_P => 100BG_s_P + 20LG
   rate = compartment_1 * k1 * species_35
   with k1 = 0.1
   EC 3.2.1.68
47. 120BG_s_Pto20LG: 120BG_s_P => 6 20LG + P
   rate = compartment_1 * k1 * species_35
   with k1 = 0.1
   EC 3.2.1.68
48. 120BG_s_Pto20LG40BG: 120BG_s_P => 2 20LG + 2 40BG + P
   rate = compartment_1 * k1 * species_35
   with k1 = 0.1
   EC 3.2.1.142
49. 120BG_s_Pto80BG40BG: 120BG_s_P => 80BG + 40BG + P
   rate = compartment_1 * k1 * species_35
   with k1 = 0.1
   EC 3.2.1.142
50. 80BGto20LG: 80BG => 4 20LG
   rate = compartment_1 * k1 * species_22
   with k1 = 0.1
   EC 3.2.1.68
51. 80BGto40BG: 80BG => 2 40BG
   rate = compartment_1 * k1 * species_22
   with k1 = 0.1
   EC 3.2.1.142
52. 80LGto20LG: 80LG => 4 20LG
   rate = compartment_1 * k1 * species_21
   with k1 = 0.1
   EC 3.2.1.1
53. 80LGto40LG: 80LG => 2 40LG
   rate = compartment_1 * k1 * species_21
   with k1 = 0.1
   EC 3.2.1.1
54. 80BGto60BG20LG: 80BG => 60BG + 20LG
   rate = compartment_1 * k1 * species_22
   with k1 = 0.1
55. 80LGto60LG20LG: 80LG => 60LG + 20LG
   rate = compartment_1 * k1 * species_21
   with k1 = 0.1
   EC 3.2.1.1
56. 60BGto20LG: 60BG => 3 20LG
   rate = compartment_1 * k1 * species_19
   with k1 = 0.1
   EC 3.2.1.68
57. 60BGto40B20LG: 60BG => 40BG + 20LG
   rate = compartment_1 * k1 * species_19
   with k1 = 0.1
   EC 3.2.1.68
58. 60LGto20LG: 60LG => 3 20LG
   rate = compartment_1 * k1 * species_20
   with k1 = 0.1
   EC 3.2.1.1
59. 60LGto40LG20LG: 60LG => 40LG + 20LG
   rate = compartment_1 * k1 * species_20
   with k1 = 0.1
   EC 3.2.1.1
60. 40BGto20LG: 40BG => 2 20LG
   rate = compartment_1 * k1 * species_18
   with k1 = 0.1
   EC 3.2.1.68
61. 40LGtomaltose: 40LG => 14 maltose + 4 maltotriose
   rate = compartment_1 * k1 * species_17
   with k1 = 0.1
   EC 3.2.1.2
62. 20LGtomaltose: 20LG => 7 maltose + 2 maltotriose
   rate = compartment_1 * k1 * species_15
   with k1 = 0.1
   EC 3.2.1.2
63. 20LGtoG1P: 20LG + 20 P => 20 G1P
   rate = compartment_1 * k1 * species_15 * species_7^20
   with k1 = 0.1
   EC 2.4.1.1
64. 40LGto G1P: 40LG + 20 P => 20LG + 20 G1P
   rate = compartment_1 * k1 * species_17 * species_7^20
   with k1 = 0.1
   EC 2.4.1.1
65. maltotriose_disp: 20LG + 20 maltotriose => 40LG + 10 glu
   rate = compartment_1 * k1 * species_15 * species_16^20
   with k1 = 0.1
   EC 2.4.1.25
66. glucosidase: maltotriose => maltose + glu
   rate = compartment_1 * k1 * species_16
   with k1 = 0.1
   EC 3.2.1.20
67. maltose_out: maltose => (nothing)
   rate = compartment_1 * k1 * species_37
   with k1 = 0.1
   EC MEX1
68. glu_out: glu => (nothing)
   rate = compartment_1 * k1 * species_39
   with k1 = 0.1
69. 20LGfromADPG: 20ADPG => 20LG + 20 ADP
   rate = compartment_1 * k1 * species_40
   with k1 = 0.1
   EC 2.4.1.21

Functions
- function_4(v) = v
- function_3(v) = v

This is Sorokina2011_StarchMetabolism_Ostreococcus (BioModels MODEL1204240000).

Publication: PMID 21352558

This model is from the article:
Microarray data can predict diurnal changes of starch content in the picoalga Ostreococcus.
Sorokina O, Corellou F, Dauvillée D, Sorokin A, Goryanin I, Ball S, Bouget FY, Millar AJ BMC Systems Biology 2011, 5:36 21352558 ,
Abstract:
BACKGROUND: The storage of photosynthetic carbohydrate products such as starch is subject to complex regulation, effected at both transcriptional and post-translational levels. The relevant genes in plants show pronounced daily regulation. Their temporal RNA expression profiles, however, do not predict the dynamics of metabolite levels, due to the divergence of enzyme activity from the RNA profiles.Unicellular phytoplankton retains the complexity of plant carbohydrate metabolism, and recent transcriptomic profiling suggests a major input of transcriptional regulation. RESULTS: We used a quasi-steady-state, constraint-based modelling approach to infer the dynamics of starch content during the 12 h light/12 h dark cycle in the model alga Ostreococcus tauri. Measured RNA expression datasets from microarray analysis were integrated with a detailed stoichiometric reconstruction of starch metabolism in O. tauri in order to predict the optimal flux distribution and the dynamics of the starch content in the light/dark cycle. The predicted starch profile was validated by experimental data over the 24 h cycle. The main genetic regulatory targets within the pathway were predicted by in silico analysis. CONCLUSIONS: A single-reaction description of starch production is not able to account for the observed variability of diurnal activity profiles of starch-related enzymes. We developed a detailed reaction model of starch metabolism, which, to our knowledge, is the first attempt to describe this polysaccharide polymerization while preserving the mass balance relationships. Our model and method demonstrate the utility of a quasi-steady-state approach for inferring dynamic metabolic information in O. tauri directly from time-series gene expression data.